Casein kinase I isoform alpha (gene CSNK1A1, UniProt P67827, BMDBP01216)

Organism: Bos taurus
Type: enzyme
EC: 2.7.11.1
General function: Involved in ATP binding
Specific function: Casein kinases are operationally defined by their preferential utilization of acidic proteins such as caseins as substrates. It can phosphorylate a large number of proteins. Participates in Wnt signaling. Phosphorylates CTNNB1 at 'Ser-45'. May phosphorylate PER1 and PER2. May play a role in segregating chromosomes during mitosis. May play a role in keratin cytoskeleton disassembly and thereby, it may regulate epithelial cell migration.

Associated metabolites
ADP